Tetrahydrofolate interconversion in Desulforamulus reducens (strain ATCC BAA-1160 / DSM 100696 / MI-1) (Desulfotomaculum reducens)

Class: One-carbon metabolism

Member: Formate--tetrahydrofolate ligase, gene fhs (Dred_0129), UniProt A4J0S6, EC 6.3.4.3
  (6S)-5,6,7,8-tetrahydrofolate + formate + ATP = (6R)-10-formyltetrahydrofolate + ADP + phosphate [RHEA:20221]
  Evidence for the pathway: by sequence model
Member: Bifunctional protein FolD, gene folD (Dred_1073), UniProt A4J3F5, EC 1.5.1.5, 3.5.4.9
  (6R)-5,10-methylene-5,6,7,8-tetrahydrofolate + NADP(+) = (6R)-5,10-methenyltetrahydrofolate + NADPH [RHEA:22812]
  (6R)-5,10-methenyltetrahydrofolate + H2O = (6R)-10-formyltetrahydrofolate + H(+) [RHEA:23700]
  Function: Catalyzes the oxidation of 5,10-methylenetetrahydrofolate to 5,10-methenyltetrahydrofolate and then the hydrolysis of 5,10-methenyltetrahydrofolate to 10-formyltetrahydrofolate.
  Evidence for the pathway: by sequence model
Member: Serine hydroxymethyltransferase, gene glyA (Dred_3162), UniProt A4J9B1, EC 2.1.2.1
  (6R)-5,10-methylene-5,6,7,8-tetrahydrofolate + glycine + H2O = (6S)-5,6,7,8-tetrahydrofolate + L-serine [RHEA:15481]
  Cofactors: pyridoxal 5'-phosphate
  Location: Cytoplasm
  Evidence for the pathway: by sequence model
